# BANF1
Organism: Homo sapiens
Identifier: O75531
Protein name: Barrier-to-autointegration factor

Regulation collected from pathway and interaction resources:
1. VRK3 (Serine/threonine-protein kinase VRK3) inhibits BANF1 [PhosphoSite, REACH, RLIMS-P, SIGNOR, Sparser, iPTMnet; PMID 16371512, 16495336, 24265311, 24600006, 24945635, 25899223, 33744941, 28927264]
2. VRK1 (Serine/threonine-protein kinase VRK1) inhibits BANF1 [HPRD, PhosphoSite, REACH, Reactome, SIGNOR, Sparser, iPTMnet, phosphoELM; PMID 16371512, 16495336, 25899223, 28927264, 31164634, 33227657, 33744941]
3. PPP4C (Serine/threonine-protein phosphatase 4 catalytic subunit) activates BANF1 [REACH, SIGNOR; PMID 16495336, 24265311, 32192570]
4. VRK2 (Serine/threonine-protein kinase VRK2) inhibits BANF1 [HPRD, PhosphoSite, Reactome, SIGNOR, iPTMnet, phosphoELM; PMID 16371512, 16495336]
5. AR (Androgen receptor) regulates transcription of BANF1 [DoRothEA-reviews, DoRothEA confidence A; PMID 17721441]
6. STAT6 (Signal transducer and activator of transcription 6) regulates transcription of BANF1 [PAZAR; PMID 21828071]
7. Phosphorylation at Thr2 by VRK1 [HPRD, PhosphoSite, REACH, Reactome, SIGNOR, Sparser, phosphoELM; PMID 16495336, 25899223, 28927264]; VRK2 [HPRD, PhosphoSite, Reactome, SIGNOR, phosphoELM; PMID 16495336]
8. Phosphorylation at Thr3 by VRK1 [HPRD, PhosphoSite, REACH, Reactome, SIGNOR, Sparser, phosphoELM; PMID 16495336, 25899223, 28927264, 33744941]; VRK2 [HPRD, PhosphoSite, Reactome, SIGNOR, phosphoELM; PMID 16495336]
9. Phosphorylation at Ser4 by VRK1 [HPRD, PhosphoSite, REACH, Reactome, SIGNOR, Sparser, phosphoELM; PMID 16371512, 16495336, 25899223, 28927264, 31164634, 33227657, 33744941]; PPP4C [REACH, SIGNOR; PMID 16495336, 24265311, 32192570]; VRK2 [HPRD, PhosphoSite, Reactome, SIGNOR, phosphoELM; PMID 16371512, 16495336]; VRK3 [PhosphoSite, REACH, RLIMS-P, SIGNOR, Sparser; PMID 25899223, 28927264]
10. Binding partners, no direction known: BANF1 [BioGRID, DIP, HINT, HPRD, IntAct, Lit-BM-17; PMID 10924106, 16155580, 17355960, 30137533, 31185657, 33021502, 33744941, 36039758, 7937898, 9783751, 9465049, 19759913]; BANF2 [HINT, HuRI; PMID 33961781]; CRX [HPRD, Lit-BM-17; PMID 12215455]; TMPO [HINT, HPRD, Lit-BM-17, SPIKE; PMID 10393804, 22399800, 16713569]; TMPO [HINT, HPRD, Lit-BM-17, SPIKE; PMID 10393804, 22399800, 16713569]

Intercellular roles and location: intracellular